# interleukin_receptor
Organism: Homo sapiens
Source: Baccin2019, subclass

Members (45):
A0A087WTB5, A0A2R8YE73, CD4, CD53, CSF1R, CSF2RB, GRIN2C, GRIN2D, IL10RA, IL11RA, IL12RB1, IL12RB2, IL13RA1, IL13RA2, IL15RA, IL17RA, IL17RB, IL17RC, IL18R1, IL18RAP, IL1R1, IL1R2, IL1RAP, IL1RL1, IL1RL2, IL20RA, IL21R, IL22RA1, IL22RA2, IL27RA, IL2RA, IL2RB, IL2RG, IL31RA, IL4R, IL5RA, IL6ST, IL7R, IL9R, KCNA3, KCND1, KCND2, KCNJ10, KCNJ15, NGFR